Organism: Mus musculus
Source: PhosphoSitePlus regulatory sites

Modified sites with a known effect (1):
- T145 phosphorylation: TSALNFLtPLRNFIE | domain BAR | function: molecular association, regulation; protein conformation | process: autophagy, induced | protein binding: beclin 1 (induced); UVRAG (induced) | note: dimerization;  neuronal cell loss | PMID 21499257

Protein: Sh3glb1 (SH3-domain GRB2-like B1 (endophilin))
Protein type: Apoptosis; Autophagy; EC 2.3.1.-; Mitochondrial; Transferase
UniProt: Q9JK48
